# Ephrin type-A receptor 1 (gene EPHA1, UniProt P21709, HMDBP01345, locus 7q34); also called Tyrosine-protein kinase receptor EPH

Organism: Homo sapiens
Type: enzyme
EC: 2.7.10.1
Location: Membrane; Single-pass type I membrane protein
General function: Involved in ephrin receptor activity
Specific function: Receptor for members of the ephrin-A family. Binds with a low affinity to ephrin-A1
Domains: SAM_1 (PF00536), Pkinase_Tyr (PF07714), Ephrin_lbd (PF01404), fn3 (PF00041)

## Associated metabolites
Adenosine triphosphate; ADP

## Gene Ontology
Component: membrane part; membrane; intrinsic to membrane; integral to membrane; cell part; integral to plasma membrane
Function: catalytic activity; ephrin receptor activity; protein kinase activity; protein tyrosine kinase activity; transmembrane receptor protein tyrosine kinase activity; transferase activity, transferring phosphorus-containing groups; transferase activity; kinase activity; nucleoside binding; purine nucleoside binding; adenyl nucleotide binding; adenyl ribonucleotide binding; atp binding; protein binding; binding
Process: ephrin receptor signaling pathway; metabolic process; signaling; signaling pathway; cell surface receptor linked signaling pathway; phosphorylation; transmembrane receptor protein tyrosine kinase signaling pathway; phosphate metabolic process; phosphorus metabolic process; cellular metabolic process; protein amino acid phosphorylation; enzyme linked receptor protein signaling pathway

## References
PMID 15489334, PMID 19369195, PMID 16964243, PMID 12690205, PMID 12853948, PMID 15951569, PMID 17389395, PMID 17344846, PMID 2825356, PMID 10369740